Congenital Myotonic Dystrophy
Organism: Homo sapiens
Source: DisGeNet, disease

Members (3):
CNBP, DMPK, NKX2-5